ModelSEED model template for core metabolism, version 6. Each reaction is followed by the functional roles that bring it into a model.

Phosphate + D-fructose-6-phosphate <=> H2O + Acetylphosphate + D-Erythrose4-phosphate (rxn00548; conditional)
  requires: Fructose-6-phosphate phosphoketolase (EC 4.1.2.22)
Sedoheptulose 1,7-bisphosphate <=> Glycerone-phosphate + D-Erythrose4-phosphate (rxn01334; conditional)
  requires: Fructose-bisphosphate aldolase class II (EC 4.1.2.13) OR Fructose-bisphosphate aldolase class I (EC 4.1.2.13)
D-fructose-6-phosphate + Glyceraldehyde3-phosphate <=> D-Xylulose5-phosphate + D-Erythrose4-phosphate (rxn00785; conditional)
  requires: Transketolase (EC 2.2.1.1) OR Transketolase, C-terminal section (EC 2.2.1.1) OR Transketolase, N-terminal section (EC 2.2.1.1)
Phosphate + D-Xylulose5-phosphate => H2O + Glyceraldehyde3-phosphate + Acetylphosphate (rxn01187; conditional)
  requires: Xylulose-5-phosphate phosphoketolase (EC 4.1.2.9)
Glyceraldehyde3-phosphate + Sedoheptulose7-phosphate <=> ribose-5-phosphate + D-Xylulose5-phosphate (rxn01200; conditional)
  requires: Transketolase (EC 2.2.1.1) OR Transketolase, C-terminal section (EC 2.2.1.1) OR Transketolase, N-terminal section (EC 2.2.1.1)
ribose-5-phosphate <=> D-Ribulose5-phosphate (rxn00777; conditional)
  requires: Ribose 5-phosphate isomerase A (EC 5.3.1.6) OR Ribose 5-phosphate isomerase B (EC 5.3.1.6) OR ribose-5-phosphate isomerase (EC 5.3.1.6)

Name of this pathway: Carbon fixation in photosynthetic organisms